Curated chemical-gene interactions, Comparative Toxicogenomics Database
Organism: Mus musculus

The compound results in increased expression of mRNA:
- Il18, Il1b (PMID 31066272)

The compound results in decreased expression of mRNA:
- Ccl5 (PMID 31066272)

Compound: 8-chlorodeoxyadenosine (MeSH C479978)
